Regulator: ZNF224
Type: protein
Organism: Homo sapiens
Identifier: Q9NZL3
Protein name: Zinc finger protein 224

Targets:
- ZNF224 represses the expression of ALDOA by transcriptional regulation (indirect). PMID 17900823
- ZNF224 represses the expression of Aldolase (protein family) by transcriptional regulation (indirect). PMID 17900823